Pathway: urea degradation
Organism: Cytophaga hutchinsonii (strain ATCC 33406 / DSM 1761 / CIP 103989 / NBRC 15051 / NCIMB 9469 / D465)

Class: Nitrogen metabolism

Sub-pathway: CO(2) and NH(3) from urea (urease route)
Step 1 of 1: Urease subunit alpha, gene ureC (CHU_1261), UniProt Q11VN3, EC 3.5.1.5
  urea + 2 H2O + H(+) = hydrogencarbonate + 2 NH4(+) [RHEA:20557]
  Cofactors: Ni cation
  Location: Cytoplasm
  Evidence for the pathway: by sequence model
